Pathway: protein pupylation
Organism: Kribbella flavida (strain DSM 17836 / JCM 10339 / NBRC 14399)

Class: Protein modification

Member: Pup--protein ligase, gene pafA (Kfla_5110), UniProt D2Q3K3, EC 6.3.1.19
  ATP + [prokaryotic ubiquitin-like protein]-L-glutamate + [protein]-L-lysine = ADP + phosphate + N(6)-([prokaryotic ubiquitin-like protein]-gamma-L-glutamyl)-[protein]-L-lysine.
  Function: Catalyzes the covalent attachment of the prokaryotic ubiquitin-like protein modifier Pup to the proteasomal substrate proteins, thereby targeting them for proteasomal degradation. This tagging system is termed pupylation. The ligation reaction involves the side-chain carboxylate of the C-terminal glutamate of Pup and the side-chain amino group of a substrate lysine.
  Evidence for the pathway: by sequence model
